benzyl isothiocyanate
Mus musculus, Comparative Toxicogenomics Database, MeSH C031403

Benzyl isothiocyanate results in increased expression of mRNA:
- Aldh1a1, Aldh2, Aldh3a1, Hmox1, Nqo1 (PMID 28821405)

Benzyl isothiocyanate results in increased expression of protein:
- Aldh1a1, Aldh2, Aldh3a1 (PMID 28821405)

Benzyl isothiocyanate affects the cleavage of protein:
- Casp3 (PMID 35920443)

Benzyl isothiocyanate metabolite affects the cleavage of protein:
- Casp3 (PMID 35920443)

Benzyl isothiocyanate metabolite results in increased expression of protein modified form:
- Casp3 (PMID 35920443)

Benzyl isothiocyanate results in increased activity of promoter:
- Gsta3 (PMID 19232536)

Benzyl isothiocyanate results in increased activity of protein:
- Nqo1 (PMID 18838692)

Interactions in context:
- NFE2L2 protein promotes the reaction [benzyl isothiocyanate results in increased expression of ALDH1A1 mRNA] (PMID 28821405)
- NFE2L2 protein promotes the reaction [benzyl isothiocyanate results in increased expression of ALDH2 mRNA] (PMID 28821405)
- ALDH3A1 protein results in increased susceptibility to benzyl isothiocyanate (PMID 28821405)
- NFE2L2 protein promotes the reaction [benzyl isothiocyanate results in increased expression of ALDH3A1 mRNA] (PMID 28821405)
- benzyl isothiocyanate inhibits the reaction [TNFSF11 protein results in increased expression of NFATC1 mRNA] (PMID 35920443)
- benzyl isothiocyanate results in increased expression of and affects the localization of NFE2L2 protein (PMID 28821405)
- [NFE2L2 affects the susceptibility to sulforaphane] which affects the susceptibility to benzyl isothiocyanate (PMID 19303893)
- NFE2L2 protein promotes the reaction [sulforaphane results in decreased susceptibility to benzyl isothiocyanate] (PMID 20932822)
- NFE2L2 protein results in increased susceptibility to benzyl isothiocyanate (PMID 28821405)
- benzyl isothiocyanate inhibits the reaction [Lipopolysaccharides results in increased activity of NOS2 protein] (PMID 18838692)

Effects on cell and tissue processes:
- benzyl isothiocyanate affects apoptotic process, in Macrophages, Cell Line (PMID 35920443)
- benzyl isothiocyanate metabolite affects apoptotic process, in Macrophages, Cell Line (PMID 35920443)
- benzyl isothiocyanate results in increased cellular aldehyde metabolic process, in Hepatocytes, Cell Line, Tumor (PMID 28821405)
- NFE2L2 protein promotes the reaction [benzyl isothiocyanate results in increased cellular aldehyde metabolic process], in Hepatocytes, Cell Line, Tumor (PMID 28821405)
- ALDH3A1 protein promotes the reaction [benzyl isothiocyanate inhibits the reaction [Acetaldehyde results in increased positive regulation of cell death]], in Hepatocytes, Cell Line, Tumor (PMID 28821405)
- benzyl isothiocyanate inhibits the reaction [Acetaldehyde results in increased positive regulation of cell death], in Hepatocytes, Cell Line, Tumor (PMID 28821405)
- NFE2L2 protein promotes the reaction [benzyl isothiocyanate inhibits the reaction [Acetaldehyde results in increased positive regulation of cell death]], in Hepatocytes, Cell Line, Tumor (PMID 28821405)
- benzyl isothiocyanate results in increased positive regulation of protein import into nucleus, in Hepatocytes, Cell Line, Tumor (PMID 28821405)
- [benzyl isothiocyanate results in increased positive regulation of protein import into nucleus] which affects the localization of NFE2L2 protein, in Hepatocytes, Cell Line, Tumor (PMID 28821405)
